# RETREG1
Type: protein
Organism: Homo sapiens
Identifier: Q9H6L5
Protein name: Reticulophagy regulator 1

Curated causal relations that act on it:
1. CAMK2B (Calcium/calmodulin-dependent protein kinase type II subunit beta) up-regulates the activity of RETREG1 by phosphorylation at Ser151 (AQLWRSLsESWEVIN).
  Evidence (PMID 31930741; in vitro): Under ER-stress conditions, activated CAMK2B phosphorylates the reticulon-homology domain of FAM134B, which enhances FAM134B oligomerization and activity in membrane fragmentation to accommodate high demand for ER-phagy.